microRNA: hsa-miR-885-3p
Species: Homo sapiens
Database: DIANA-TarBase

Experimentally supported targets (70):
- ACIN1 (apoptotic chromatin condensation inducer 1)
- ADGRD1 (adhesion G protein-coupled receptor D1)
- AHNAK (AHNAK nucleoprotein)
- ANKHD1-EIF4EBP3 (ANKHD1-EIF4EBP3 readthrough)
- ASAP1 (ArfGAP with SH3 domain, ankyrin repeat and PH domain 1)
- ASB1 (ankyrin repeat and SOCS box containing 1)
- ATG9A (autophagy related 9A)
- ATP1B3 (ATPase Na+/K+ transporting subunit beta 3)
- ATP5F1A (ATP synthase F1 subunit alpha)
- BCAS4 (breast carcinoma amplified sequence 4)
- CAMK2N1 (calcium/calmodulin dependent protein kinase II inhibitor 1)
- CNOT1 (CCR4-NOT transcription complex subunit 1)
- CPSF1 (cleavage and polyadenylation specific factor 1)
- CRKL (CRK like proto-oncogene, adaptor protein)
- CSNK1E (casein kinase 1 epsilon)
- DDIT4 (DNA damage inducible transcript 4)
- DDOST (dolichyl-diphosphooligosaccharide--protein glycosyltransferase non-catalytic subunit)
- DPYSL2 (dihydropyrimidinase like 2)
- DSEL (dermatan sulfate epimerase like)
- DUSP6 (dual specificity phosphatase 6)
- FBLN1 (fibulin 1)
- FGF5 (fibroblast growth factor 5)
- FGFRL1 (fibroblast growth factor receptor like 1)
- FST (follistatin)
- FSTL1 (follistatin like 1)
- GPR176 (G protein-coupled receptor 176)
- H1-2 (H1.2 linker histone, cluster member)
- H3C2 (H3 clustered histone 2)
- HNRNPUL1 (heterogeneous nuclear ribonucleoprotein U like 1)
- HS3ST3B1 (heparan sulfate-glucosamine 3-sulfotransferase 3B1)
- HSPA5 (heat shock protein family A (Hsp70) member 5)
- IGFBP7 (insulin like growth factor binding protein 7)
- IQGAP1 (IQ motif containing GTPase activating protein 1)
- KCNG1 (potassium voltage-gated channel modifier subfamily G member 1)
- LAPTM4A (lysosomal protein transmembrane 4 alpha)
- LPAR1 (lysophosphatidic acid receptor 1)
- LRPPRC (leucine rich pentatricopeptide repeat containing)
- MEGF6 (multiple EGF like domains 6)
- NFKBIZ (NFKB inhibitor zeta)
- NUP93 (nucleoporin 93)
- PABPC1 (poly(A) binding protein cytoplasmic 1)
- PDHB (pyruvate dehydrogenase E1 subunit beta)
- PFN1 (profilin 1)
- PLEKHB2 (pleckstrin homology domain containing B2)
- PPP1R15B (protein phosphatase 1 regulatory subunit 15B)
- PPP3CA (protein phosphatase 3 catalytic subunit alpha)
- PPRC1 (PPARG related coactivator 1)
- PRRC2C (proline rich coiled-coil 2C)
- RAB11FIP5 (RAB11 family interacting protein 5)
- RAD23A (RAD23 nucleotide excision repair protein A)
- RBMX (RNA binding motif protein X-linked)
- SERPINE2 (serpin family E member 2)
- SH3RF1 (SH3 domain containing ring finger 1)
- SIPA1L1 (signal induced proliferation associated 1 like 1)
- SKIC2 (SKI2 subunit of superkiller complex)
- SMARCC2 (SWI/SNF related BAF chromatin remodeling complex subunit C2)
- SPINDOC (spindlin interactor and repressor of chromatin binding)
- SPRED1 (sprouty related EVH1 domain containing 1)
- SRPRA (SRP receptor subunit alpha)
- TAGLN2 (transgelin 2)
- TNFAIP3 (TNF alpha induced protein 3)
- TNKS (tankyrase)
- TOPBP1 (DNA topoisomerase II binding protein 1)
- TUBB4B (tubulin beta 4B class IVb)
- URB1 (URB1 ribosome biogenesis factor)
- URGCP-MRPS24 (URGCP-MRPS24 readthrough)
- WDR70 (WD repeat domain 70)
- WNT5A (Wnt family member 5A)
- YWHAE (tyrosine 3-monooxygenase/tryptophan 5-monooxygenase activation protein epsilon)
- ZFP36 (ZFP36 zinc finger CCCH-type)
